GDP-L-galactose phosphorylase (GDP-L-galactose phosphorylase 1, VTC2, UniProt Q8RWE8)

Organism: Arabidopsis thaliana
EC: 2.7.7.69

Reactions catalysed:
GDP-L-galactose + Phosphate => L-galactose 1-phosphate + Guanosine diphosphate

Function:
GDP-L-galactose phosphorylase is an enzyme found in the cytosol that catalyzes a reaction in ascorbate metabolism whereby GDP-L-galactose is converted into L-galactose 1-phosphate. In Arabidopsis thaliana, it is encoded by 2 genes (VTC2, VTC5).